Comprehensive Proteome and Acetyl-Proteome Atlas Reveals Molecular Mechanisms Adapting to the Physiological Changes From Pre-laying to Peak-Laying Stage in Liver of Hens (Gallus gallus)
A Comprehensive Proteome and Acetyl-Proteome Atlas Reveals Molecular Mechanisms Adapting to the Physiological Changes From Pre-laying to Peak-Laying Stage in Liver of Hens (Gallus gallus). Zhang Wang, et al. Front Vet Sci. 2021;8:700669. PMC8566343, F10

The comprehensive proteome and acetyl-proteome atlases of liver in pre-laying and peak-laying hens. The acetylated proteins involved in the aerobic oxidation process of sugar including glycolysis, pyruvate metabolism, TCA cycle and oxidative phosphorylation, fatty acid b-oxidation, carnitine synthesis, and some amino acid metabolism. (A) The acetylated proteins involved in glycolysis. (B) The acetylated proteins involved in pathways of PUFA oxidation in peroxisome. (C,D) The acetylated proteins involved in pathways including fatty acid synthesis, polyunsaturated fatty acid biosynthesis, fatty acid transport, and folate pathway in cytoplasm. (E) The acetylated proteins involved in TCA cycle. (F) The acetylated proteins involved in the process of oxidative phosphorylation. Dark red boxes represent significantly upregulated proteins, light blue boxes represent significantly downregulated proteins. The circle indicates the processes of TCA cycle. Three consecutive squares represent the number of Kac sites (all/up/down). Top left box shows the numbers of all Kac sites for an individual protein. Top right box shows the numbers of all upregulated Kac sites for an individual protein; the number before the semicolon represents the number of significantly upregulated Kac sites. Bottom right box indicates the number of all downregulated Kac sites for an individual protein; the number before the semicolon represents the number of significantly downregulated Kac sites. The pink color represents the protein with significantly upregulated Kac sites, while green color represents significantly downregulated Kac sites.

Automatic matches of the figure's words to Homo sapiens gene names (unchecked): ADA, AADAT, HADHA, EHHADH, HADH, CA1, KY, CAD, SCP2, F2, AR, LAP, PPA2, CROT
